A KEGG ortholog group

Pathways
ABC transporters (map02010)

Functional classification
KEGG Orthology (KO) > Brite Hierarchies > Protein families: signaling and cellular processes > Transporters
Transporters > ABC transporters, prokaryotic type > Phosphate and amino acid transporters > Neutral amino acid transporter

This ortholog is neutral amino acid transport system permease protein.
KEGG ortholog K11955
Symbol: natC

Genes in model organisms
Synechocystis sp. PCC 6803: sll0146

Cross-references
COG: COG4177
TC: 3.A.1.4.2 3.A.1.4.6

References
Quintero MJ et al. Identification of genes encoding amino acid permeases by inactivation of selected ORFs from the Synechocystis genomic sequence. Genome Res 11:2034-40 (2001) doi:10.1101/gr.196301
Picossi S et al. ABC-type neutral amino acid permease N-I is required for optimal diazotrophic growth and is repressed in the heterocysts of Anabaena sp. strain PCC 7120. Mol Microbiol 57:1582-92 (2005) doi:10.1111/j.1365-2958.2005.04791.x
